Organism: Arabidopsis thaliana
Source: PlantGSEA

Genes (20):
- AIG1 (P-loop containing nucleoside triphosphate hydrolases superfamily protein)
- AT1G13340 (Regulator of Vps4 activity in the MVB pathway protein)
- AT1G26380 (FAD-binding Berberine family protein)
- AT1G26390 (FAD-binding Berberine family protein)
- AT1G26410 (FAD-binding Berberine family protein)
- AT1G26420 (FAD-binding Berberine family protein)
- AT1G56060 (cysteine-rich/transmembrane domain protein B)
- AT1G65500 (uncharacterized protein)
- AT4G12490 (Bifunctional inhibitor/lipid-transfer protein/seed storage 2S albumin superfamily protein)
- CYP71A12 (cytochrome P450 family 71 polypeptide)
- DREB19 (Integrase-type DNA-binding superfamily protein)
- EARLI1 (Bifunctional inhibitor/lipid-transfer protein/seed storage 2S albumin superfamily protein)
- GAD4 (glutamate decarboxylase 4)
- GSTF5 (glutathione S-transferase (class phi) 5)
- IRT1 (iron-regulated transporter 1)
- PDF1.4 (defensin-like protein)
- PNP-A (plant natriuretic peptide A)
- PRX52 (Peroxidase superfamily protein)
- SAG13 (senescence-associated gene 13)
- XBAT34 (uncharacterized protein)

Most Highly Upregulated Genes(20) in vte2 Relative to the Wild Type (Table 1 PubmedID:17194769)

Set: SATTLER_VTE2/WT_UP
Tocopherols (vitamin E) are lipophilic antioxidants that are synthesized by all plants and are particularly abundant in seeds. Two tocopherol-deficient mutant loci in Arabidopsis thaliana were used to examine the functions of tocopherols in seedlings: vitamin e1 (vte1), which accumulates the pathway intermediate 2,3-dimethyl-5-phytyl-1,4-benzoquinone (DMPBQ); and vte2, which lacks all tocopherols and pathway intermediates. Only vte2 displayed severe seedling growth defects, which corresponded with massively increased levels of the major classes of nonenzymatic lipid peroxiDation products: hydroxy fatty acids, malondialdehyde, and phytoprostanes. In the absence of pathogens, the phytoalexin camalexin accumulated in vte2 seedlings to levels 100-fold higher than in wild-type or vte1 seedlings. Similarly, gene expression profiling in wild-type, vte1, and vte2 seedlings indicated that increased levels of nonenzymatic lipid peroxiDation in vte2 corresponded to increased expression of many defense-related genes, which were not induced in vte1. Both biochemical and transcriptional analyses of vte2 seedlings indicate that nonenzymatic lipid peroxiDation plays a significant role in modulating plant defense responses. Together, these results establish that tocopherols in wild-type plants or DMPBQ in vte1 plants limit nonenzymatic lipid peroxiDation during germination and early seedling development, thereby preventing the inappropriate activation of transcriptional and biochemical defense responses.
Authors: Liming Lai and Xijin Ge
Collection: Literature
